CYANATE HYDRATASE (Cyanate hydratase, cynS, UniProt Q02LK0)

Organism: Pseudomonas aeruginosa UCBPP-PA14
EC: 4.2.1.104

Reactions catalysed
Hydrogen carbonate + Cyanate + Hydrogen Ion => Carbamic acid
Hydrogen carbonate + Cyanate + Hydrogen Ion => Carbon dioxide + Carbamic acid

Function
Catalyzes the reaction of cyanate with bicarbonate to produce ammonia and carbon dioxide.